Curated chemical-gene interactions, Comparative Toxicogenomics Database
Organism: Rattus norvegicus

The compound results in increased activity of protein:
- Casp3, Casp8, Casp9 (PMID 27255387)

Effects on cell and tissue processes:
- the compound results in increased activation of cysteine-type endopeptidase activity involved in apoptotic process, in Hepatocytes (PMID 27255387)
- the compound results in increased reactive nitrogen species metabolic process, in Hepatocytes (PMID 27255387)

Compound: 4-methylethcathinone (MeSH C585202)
